UBE2S: innate immunity interactions
Curated in InnateDB. Organism: Homo sapiens.

- APP physically associates with UBE2S (physical association). protein array, PMID 21832049